POTEM (Homo sapiens): relations recorded in Comparative Toxicogenomics Database

POTEM is affected by 17beta-hydroxy-17-methylestra-4,9,11-trien-3-one [PMID 17010196]; 2-methylcholine [PMID 21179406]; antimycin A [PMID 33770205]; bisphenol A [PMID 25047013]; butanal [PMID 26079696]; calcitriol [PMID 21592394]; entinostat [PMID 33770205]; hydrogen peroxide [PMID 21179406]; mocetinostat [PMID 33770205]; propanal [PMID 26079696]; silicon dioxide [PMID 23806026]; tacedinaline [PMID 33770205]; testosterone [PMID 21592394]; tunicamycin [PMID 33770205]; valproic acid [PMID 29154799]; vorinostat [PMID 33770205].